glycodelin
KEGG ortholog K25353
Symbol: PAEP

[Functional classification]
* KEGG Orthology (KO) > Not Included in Pathway or Brite > Unclassified: signaling and cellular processes > Signaling proteins

[Genes in model organisms]
* Homo sapiens (human): PAEP

[References]
* Julkunen M et al. Complete amino acid sequence of human placental protein 14: a progesterone-regulated uterine protein homologous to beta-lactoglobulins. Proc Natl Acad Sci U S A 85:8845-9 (1988) PMID:3194393
